gamma-Tocopherol
Homo sapiens, Comparative Toxicogenomics Database, MeSH D024504

Gamma-Tocopherol results in decreased expression of protein:
- CCND1, CCNE1, CDKN1A, CDKN1B, CDKN2A (PMID 12368234)

Gamma-Tocopherol results in decreased expression of mRNA:
- BCL2, CCND1, CCNE1 (PMID 31587439)

Gamma-Tocopherol results in increased expression of mRNA:
- BAX (PMID 31587439)
- PPARG (PMID 14521714)

Gamma-Tocopherol results in increased activity of protein:
- CASP3, CASP9 (PMID 15596715)

Gamma-Tocopherol results in increased expression of protein:
- PPARG (PMID 14521714)

Gamma-Tocopherol results in decreased activity of protein:
- PTGS2 (PMID 15225597)

Interactions in context:
- [Fluorouracil co-treated with gamma-Tocopherol] results in increased expression of BAX mRNA (PMID 31587439)
- [Fluorouracil co-treated with gamma-Tocopherol] results in decreased expression of BCL2 mRNA (PMID 31587439)
- thermozymocidin inhibits the reaction [gamma-Tocopherol results in increased activity of CASP3 protein] (PMID 15596715)
- [Fluorouracil co-treated with gamma-Tocopherol] results in decreased expression of CCND1 mRNA (PMID 31587439)
- [Fluorouracil co-treated with gamma-Tocopherol] results in decreased expression of CCNE1 mRNA (PMID 31587439)
- [Tretinoin co-treated with gamma-Tocopherol] results in increased expression of CRABP2 mRNA (PMID 15225641)
- [alpha-Tocopherol co-treated with gamma-Tocopherol] results in decreased expression of CRP protein (PMID 18191645)
- [alpha-Tocopherol co-treated with gamma-Tocopherol] results in decreased expression of TNF protein (PMID 18191645)

Effects on cell and tissue processes:
- fumonisin B1 inhibits the reaction [gamma-Tocopherol results in increased apoptotic DNA fragmentation], in Prostate, Cell Line, Tumor (PMID 15596715)
- [gamma-Tocopherol co-treated with delta-tocopherol] results in increased apoptotic DNA fragmentation, in Prostate, Cell Line, Tumor (PMID 15596715)
- gamma-Tocopherol results in increased apoptotic DNA fragmentation, in Prostate, Cell Line, Tumor (PMID 15596715)
- thermozymocidin inhibits the reaction [gamma-Tocopherol results in increased apoptotic DNA fragmentation], in Prostate, Cell Line, Tumor (PMID 15596715)
- [Fluorouracil co-treated with gamma-Tocopherol] results in increased apoptotic process, in HT29 Cells (PMID 31587439)
- [gamma-Tocopherol co-treated with delta-tocopherol] results in increased apoptotic process, in Prostate, Cell Line, Tumor (PMID 15596715)
- gamma-Tocopherol promotes the reaction [Fluorouracil results in increased apoptotic process], in HT29 Cells (PMID 31587439)
- gamma-Tocopherol results in increased apoptotic process, in Prostate, Cell Line, Tumor (PMID 15596715)
- gamma-Tocopherol results in increased apoptotic process, in HT29 Cells (PMID 31587439)
- gamma-Tocopherol results in decreased cell cycle, in Prostate, Cell Line, Tumor (PMID 12368234)
- gamma-Tocopherol results in decreased cell cycle, in Colon, Caco-2 Cells (PMID 12368234)
- gamma-Tocopherol affects cell population proliferation, in Bone and Bones, Cell Line, Tumor (PMID 12368234)
- [gamma-Tocopherol co-treated with alpha-Tocopherol] results in decreased cell population proliferation, in Prostate, Cell Line, Tumor (PMID 15596715)
- [gamma-Tocopherol co-treated with delta-tocopherol] results in decreased cell population proliferation, in Prostate, Cell Line, Tumor (PMID 15596715)
- [gamma-Tocopherol co-treated with plastochromanol 8] results in decreased cell population proliferation, in Prostate, Cell Line, Tumor (PMID 15596715)
- gamma-Tocopherol results in decreased cell population proliferation, in Prostate, Cell Line, Tumor (PMID 12368234, 15596715, 15753178)
- gamma-Tocopherol results in decreased cell population proliferation, in Colon, Caco-2 Cells (PMID 12368234)
- gamma-Tocopherol results in decreased cell population proliferation, in Lung, Cell Line, Tumor (PMID 15596715)
- Fluorouracil promotes the reaction [gamma-Tocopherol results in decreased cellular metabolic process], in HT29 Cells (PMID 31587439)
- gamma-Tocopherol promotes the reaction [Fluorouracil results in decreased cellular metabolic process], in HT29 Cells (PMID 31587439)
- gamma-Tocopherol results in decreased cellular metabolic process, in HT29 Cells (PMID 31587439)
- gamma-Tocopherol affects cholesterol metabolic process, in Serum (PMID 22421054)
- [[gamma-Tocopherol co-treated with Fluorouracil] results in increased negative regulation of mitotic cell cycle] which results in increased G0 to G1 transition, in HT29 Cells (PMID 31587439)
- [gamma-Tocopherol results in increased negative regulation of mitotic cell cycle] which results in increased G0 to G1 transition, in HT29 Cells (PMID 31587439)
- [[Fluorouracil co-treated with gamma-Tocopherol] results in increased negative regulation of mitotic cell cycle] which results in increased G2/M transition of mitotic cell cycle, in HT29 Cells (PMID 31587439)
- [gamma-Tocopherol results in increased negative regulation of mitotic cell cycle] which results in increased G2/M transition of mitotic cell cycle, in HT29 Cells (PMID 31587439)
- [gamma-Tocopherol co-treated with alpha-Tocopherol] results in decreased membrane lipid catabolic process, in Plasma (PMID 18191645)
- gamma-Tocopherol results in decreased membrane lipid catabolic process, in Plasma (PMID 18191645)
- [Fluorouracil co-treated with gamma-Tocopherol] results in increased negative regulation of mitotic cell cycle, in HT29 Cells (PMID 31587439)
- gamma-Tocopherol results in increased negative regulation of mitotic cell cycle, in HT29 Cells (PMID 31587439)
- [gamma-Tocopherol co-treated with alpha-Tocopherol] results in decreased response to oxidative stress, in Plasma (PMID 18191645)
- gamma-Tocopherol affects triglyceride metabolic process, in Serum (PMID 22421054)
- [Galactosamine results in increased vitamin E metabolic process] which results in increased abundance of gamma-Tocopherol, in Hepatocytes, Cells, Cultured (PMID 17936189)
